7-Isopropyl-4-methyloxepan-2-one (cpd18048) in ModelSEED biochemistry

formula C10H18O2, charge 0; SMILES CC1CCC(C(C)C)OC(=O)C1; InChIKey GGAXPLCKKANQED-UHFFFAOYSA-N

Synonyms: 4-methyl-7-(1-methylethyl)-2-oxepanone; 4-methyl-7-(1-methylethyl)oxepan-2-one; 4-methyl-7-(propan-2-yl)oxepan-2-one; 4-methyl-7-isopropyl-2-oxepanone; 6-hydroxy-3,7-dimethylcaprylic acid epsilon-lactone; 6-hydroxy-3,7-dimethyloctanoic acid lactone

KEGG C18066; ChEBI 50243

Formed in:
- NADPH + O2 + H+ + Menthones => H2O + NADP + 7-Isopropyl-4-methyloxepan-2-one (rxn53808)
Consumed in:
- H2O + 7-Isopropyl-4-methyloxepan-2-one => H+ + 6-Hydroxy-3,7-dimethyloctanoate (rxn14397, EC 3.1.1.83)